Caption: Figure 2. Metabolic crosstalk between the mouse brain, adipose tissue, and liver. Pathway members in red represent biomolecules circulating in the blood and members in blue represent circulating hormones. Loss of insulin sensitivity increases lipolysis in adipose tissue, resulting in the breakdown of stored triglycerides to glycerol and free fatty acids and the release of adipokine signaling molecules, which act on the brain. The increased circulating pool of free fatty acids is taken into the liver, where it is converted to acetyl-CoA and then converted either to triglycerides (stored in lipid droplets) or cholesterol, which is released into the blood. Meanwhile, circulating glucose is taken up by the brain for energy. Glucose absorbed by the brain can also be converted to acetyl-CoA, which enters into the cholesterol pathway and is eventually converted to HMG-CoA, squalene, and finally, cholesterol.
Paper: A role for metabolism in Rett syndrome pathogenesis. Monica J Justice, et al. Rare Dis. 2013;1:e27265. PMC3978897, F2
Pathway figure: A role for metabolism in Rett syndrome pathogenesis
